Zinc finger Y-chromosomal protein (gene ZFY, UniProt P08048, HMDBP10912)

Organism: Homo sapiens
Location: Nucleus
General function: Involved in DNA binding
Specific function: Probable transcriptional activator
Domains: zf-C2H2 (PF00096), Zfx_Zfy_act (PF04704)

Associated metabolites:
Zinc

Gene Ontology:
Component: intracellular; cell part; nucleus; intracellular membrane-bounded organelle; membrane-bounded organelle; organelle
Function: cation binding; dna binding; nucleic acid binding; transcription regulator activity; zinc ion binding; transition metal ion binding; binding; metal ion binding; ion binding
Process: regulation of gene expression; regulation of transcription; regulation of macromolecule metabolic process; regulation of metabolic process; regulation of biological process; biological regulation

References:
PMID 15489334, PMID 12815422, PMID 2511751, PMID 2308929, PMID 10779541, PMID 3690661, PMID 2041734, PMID 2498838, PMID 1849423, PMID 1854720